Reaction: an ultra-long-chain fatty acyl-CoA + a sphingoid base = an N-(ultra-long-chain-acyl)-sphingoid base + CoA
Not balanced or not checked.
Compounds:
- an ultra-long-chain fatty acyl-CoA (MNXM1089543; chebi:143018), C22H31N7O17P3S*, charge -4, SMILES [*]C(=O)SCCNC(=O)CCNC(=O)[C@H](O)C(C)(C)COP(=O)([O-])OP(=O)([O-])OC[C@H]1O[C@@H](N2C=NC3=C2N=CN=C3N)[C@H](O)[C@@H]1OP(=O)([O-])[O-]
- a sphingoid base (MNXM1364422; chebi:84410), C3H9NO2*, charge 1, SMILES [*][C@@H](O)[C@@H]([NH3+])CO
- an N-(ultra-long-chain-acyl)-sphingoid base (MNXM1106780; chebi:144713), C4H7NO3*2, charge 0, SMILES [*]C(=O)N[C@@H](CO)[C@@H]([*])O
- CoA (MNXM727276; chebi:57287), C21H32N7O16P3S, charge -4, SMILES CC(C)(COP(=O)([O-])OP(=O)([O-])OC[C@H]1O[C@@H](N2C=NC3=C2N=CN=C3N)[C@H](O)[C@@H]1OP(=O)([O-])[O-])[C@@H](O)C(=O)NCCC(=O)NCCS

The same reaction in each source database:
- Rhea: an ultra-long-chain fatty acyl-CoA + a sphingoid base = an N-(ultra-long-chain-acyl)-sphingoid base + CoA + H(+)

Names: ultra-long-chain ceramide synthase
EC numbers: 2.3.1.298 (ultra-long-chain ceramide synthase)
Source identifiers: Rhea 61492
MetaNetX MNXR171667
